MNXR136542: rbs_568

Reaction: acyl-ACP(n+2) (MNXM10582) + NADP(+) (MNXM5) = NADPH (MNXM738702) + trans-Delta-enoyl-acyl-ACP(n+2) (MNXM9166)
Not balanced or not checked.
Compounds:
- acyl-ACP(n+2) (MNXM10582; seedM:cpd16208)
- NADP(+) (MNXM5; chebi:58349), C21H25N7O17P3, charge -3, SMILES NC(=O)C1=CC=C[N+]([C@@H]2O[C@H](COP(=O)([O-])OP(=O)([O-])OC[C@H]3O[C@@H](N4C=NC5=C4N=CN=C5N)[C@H](OP(=O)([O-])[O-])[C@@H]3O)[C@@H](O)[C@H]2O)=C1
- NADPH (MNXM738702; chebi:57783), C21H26N7O17P3, charge -4, SMILES NC(=O)C1=CN([C@@H]2O[C@H](COP(=O)([O-])OP(=O)([O-])OC[C@H]3O[C@@H](N4C=NC5=C4N=CN=C5N)[C@H](OP(=O)([O-])[O-])[C@@H]3O)[C@@H](O)[C@H]2O)C=CC1
- trans-Delta-enoyl-acyl-ACP(n+2) (MNXM9166; seedM:cpd16164)

The same reaction in each source database:
- ModelSEED rxn11187 (rbs_568): NADPH + trans-Delta-enoyl-acyl-ACP(n+2) = NADP + acyl-ACP(n+2)
